FHF complex subunit HOOK interacting protein 2
KEGG ortholog K26421
Symbol: FHIP2, FAM160B

Functional classification:
  KEGG Orthology (KO) > Brite Hierarchies > Protein families: genetic information processing > Membrane trafficking
  KEGG Orthology (KO) > Brite Hierarchies > Protein families: signaling and cellular processes > Cytoskeleton proteins
  Membrane trafficking > Endosome - Lysosome transport > Rab GTPases and associated proteins > FTS/Hook/FHIP (FHF) complex
  Cytoskeleton proteins > Eukaryotic cytoskeleton proteins > Microtubules > Tubulin-binding proteins > FTS and Hook-interacting proteins (FHIP)

Genes in model organisms:
  Homo sapiens (human): FHIP2A, FHIP2B
  Mus musculus (house mouse): Fhip2a, Fhip2b
  Rattus norvegicus (rat): Fhip2b, Fhip2a
  Danio rerio (zebrafish): fhip2a, fhip2b

References:
  Mavioglu RN et al. FAM160B1 deficit associated with microcephaly, severe intellectual disability, ataxia, behavioral abnormalities and speech problems. Clin Genet 96:456-460 (2019) doi:10.1111/cge.13612
